CCND1 associated ncRNAs
Homo sapiens, OmniPath curated lncRNA targets

Targets, direction not stated (1):
- FUS (FUS DNA/RNA binding protein): lncrnadb; PMID 18509338
